Pathway figure: Heatmap of differentially expressed genes (DEGs) involved in the glutathione metabolism pathway and schematic representation of the key metabolic pathways
Paper: Physiological Differences and Transcriptional Regulatory Characteristics of Salt-Tolerant and Salt-Sensitive Grapevine Cultivars Under Salt Stress. Zhilong Li, et al. Plants (Basel). 2026 Mar;15(5). PMC12986730, F11
Candidate Homo sapiens genes, from OCR of the figure and alias matching: VIT, SLCO6A1, GSTK1, GSTA1, GSTA2, GSTA3, GSTA4, GSTA5, GSTM1, GSTM2, GSTM3, GSTM4, GSTM5, GSTO1, GSTO2, GSTP1, GSTT1, GSTT2, GSTZ1, GSTT2B, GGT1, GGTLC5P, GGTLC3, GGT2P, GGTLC4P

Caption: Heatmap of differentially expressed genes (DEGs) involved in the glutathione metabolism pathway and schematic representation of the key metabolic pathways. Note: (A) Heatmap analysis of DEGs involved in the glutathione metabolism pathway; (B) glutathione metabolic pathway. VG-17 corresponds to ‘Carménère’, and VG-20 corresponds to ‘Pinot Noir’
